Organism: Homo sapiens
Source: DisGeNet, disease

Members (5):
- DLL3, HES7, LFNG, MESP2, RIPPLY2

Category: Jarcho-Levin syndrome